Glycerophospholipid metabolism in Herminiimonas arsenicoxydans

Class: Membrane lipid metabolism

Member: Glycerol-3-phosphate dehydrogenase [NAD(P)+], gene gpsA (HEAR2970), UniProt A4G993, EC 1.1.1.94
  dihydroxyacetone phosphate + NADH + H(+) => sn-glycerol 3-phosphate + NAD(+) [RHEA:11092]
  dihydroxyacetone phosphate + NADPH + H(+) => sn-glycerol 3-phosphate + NADP(+) [RHEA:11096]
  Location: Cytoplasm
  Evidence for the pathway: by sequence model
